MNXR192995: reaction in the MetaNetX namespace

Reaction: UDP (MNXM1102128) + MMFT-6 (MNXM1132286) + H(+) (MNXM1) = MMFT-5 (MNXM1132285) + UDP-alpha-D-glucose (MNXM1364019)
Mass and charge balanced.
Compounds:
- UDP (MNXM1102128; chebi:58223), C9H11N2O12P2, charge -3, SMILES O=C1C=CN([C@@H]2O[C@H](COP(=O)([O-])OP(=O)([O-])[O-])[C@@H](O)[C@H]2O)C(=O)N1
- MMFT-6 (MNXM1132286; metacycM:CPD-22896), C50H77NO33, charge 0, SMILES CO[C@H]1[C@H](O[C@H]2[C@H](O)[C@@H](O)[C@H](OC3=CC=C(CC4NC(=O)C(=O)C4(C)C)C=C3)O[C@@H]2CO)O[C@H](CO)[C@@H](O[C@@H]2O[C@H](CO)[C@@H](O[C@@H]3O[C@H](CO)[C@@H](O[C@@H]4O[C@H](CO)[C@@H](O[C@@H]5O[C@H](CO)[C@@H](O)[C@H](O)[C@H]5O)[C@H](O)[C@H]4O)[C@H](O)[C@H]3O)[C@H](O)[C@H]2O)[C@@H]1O
- H(+) (MNXM1; mnx:PROTON), H, charge 1, SMILES [H+]
- MMFT-5 (MNXM1132285; metacycM:CPD-22895), C44H67NO28, charge 0, SMILES CO[C@H]1[C@H](O[C@H]2[C@H](O)[C@@H](O)[C@H](OC3=CC=C(CC4NC(=O)C(=O)C4(C)C)C=C3)O[C@@H]2CO)O[C@H](CO)[C@@H](O[C@@H]2O[C@H](CO)[C@@H](O[C@@H]3O[C@H](CO)[C@@H](O[C@@H]4O[C@H](CO)[C@@H](O)[C@H](O)[C@H]4O)[C@H](O)[C@H]3O)[C@H](O)[C@H]2O)[C@@H]1O
- UDP-alpha-D-glucose (MNXM1364019; chebi:58885), C15H22N2O17P2, charge -2, SMILES O=C1C=CN([C@@H]2O[C@H](COP(=O)([O-])OP(=O)([O-])O[C@H]3O[C@H](CO)[C@@H](O)[C@H](O)[C@H]3O)[C@@H](O)[C@H]2O)C(=O)N1
EC numbers: 2.4.1.M64

The same reaction in each source database:
- MetaCyc RXN-21257: UDP-alpha-D-glucose + MMFT-5 => MMFT-6 + UDP + H+
